Regulon: IolR regulon
Organism: Hahella chejuensis KCTC 2396
Source: RegPrecise 3
Regulator type: Transcription factor
Regulation mode: repressor
Size: 7 genes in 1 operons
Method: comparative genomics reconstruction; positions are relative to the first gene's start codon
Biological process: Inositol utilization
Regulator family: LacI
Regulator locus tag: HCH_03302
Regulog: IolR - Oceanospirillales/Alteromonadales

Regulated operons:
Operon HCH_03296-iolW-iolX-iolY-iolZ-suhB-iolR
  Site: TTTTGCACACGGGTGCAATG at -76 (score 6.1)
  HCH_03296: Predicted inositol ABC transporter, substrate-binding protein
  iolW (HCH_03297): Predicted inositol ABC transporter, permease protein 1
  iolX (HCH_03298): Predicted inositol ABC transporter, permease protein 2
  iolY (HCH_03299): Predicted inositol ABC transporter, ATP-binding protein
  iolZ (HCH_03300): Predicted metal-dependent hydrolase
  suhB (HCH_03301): Inositol-1-monophosphatase (EC 3.1.3.25)
  iolR (HCH_03302): Inositol utilization transcriptional regulator IolR, LacI family
